hsa-miR-300
Homo sapiens, miRTarBase

Content: experimentally tested microRNA to target interactions; genes are those of the organism named

Repressed targets with strong evidence (9):
- BMI1 (BMI1 proto-oncogene, polycomb ring finger): Luciferase reporter assay, Microarray, qRT-PCR, Western blot (site uaacaggaaacaguaUUGUAUg); PMID 23105110
- BRD7 (bromodomain containing 7): Luciferase reporter assay, qRT-PCR, Western blot (site CUUGUAUU); PMID 26010572
- FA2H (fatty acid 2-hydroxylase): Luciferase reporter assay, Western blotting, qRT-PCR, Flow cytometry; PMID 33344772
- HMGB1 (high mobility group box 1): Luciferase reporter assay, Western blotting; PMID 31872385
- PTTG1 (PTTG1 regulator of sister chromatid separation, securin): Luciferase reporter assay, qRT-PCR; PMID 33624604, 33623402
- ROCK1 (Rho associated coiled-coil containing protein kinase 1): Luciferase reporter assay (site GAAUAAAGUGACACUUGUAUG); PMID 27145462
- ROS1 (ROS proto-oncogene 1, receptor tyrosine kinase): Luciferase reporter assay, qRT-PCR, Western blot; PMID 27725869
- TP53 (tumor protein p53): Immunoprecipitaion, Luciferase reporter assay, qRT-PCR, Western blot; Luciferase reporter assay, qRT-PCR, Western blot (site GCCCAGGCUGGGAAGGAGCCAGG, GCCCAGGCUGGGAAGGCACUAUG); Luciferase reporter assay, Western blot; PMID 26221215, 27779716, 26221232
- TWIST1 (twist family bHLH transcription factor 1): Luciferase reporter assay, Microarray, qRT-PCR, Western blot (site guuuuguaaaUAUCUUUGUAUa); Immunofluorescence, Luciferase reporter assay, qRT-PCR, Western blot; Luciferase reporter assay (site TAAATATCTTTGTATAT, TAAATATCTTCATATAT); PMID 23105110, 24885626, 27602960

Weak evidence from HITS-CLIP, PMID 19536157 (4):
NDUFAF7, ZNF546, UTP15, CRISPLD2

Weak evidence from HITS-CLIP, PMID 23313552 (13):
- SPAG9 (sperm associated antigen 9)
- MBNL1 (muscleblind like splicing regulator 1)
- SFT2D3 (SFT2 domain containing 3)
- ANAPC16 (anaphase promoting complex subunit 16)
- ITGA3 (integrin subunit alpha 3)
- KLF10 (KLF transcription factor 10)
- RUFY2 (RUN and FYVE domain containing 2)
- ZNF800 (zinc finger protein 800)
- MYOM2 (myomesin 2)
- MAU2 (MAU2 sister chromatid cohesion factor)
- COPB2 (coat protein complex I subunit beta 2)
- SEMA4D (semaphorin 4D)
- C1orf216 (chromosome 1 open reading frame 216)

Weak evidence from HITS-CLIP, PMID 23824327 (10):
- PURA (purine rich element binding protein A)
- TRIM44 (TRIM family member 44)
- GREM1 (gremlin 1, DAN family BMP antagonist)
- DUSP6 (dual specificity phosphatase 6)
- CLN6 (CLN6 transmembrane ER protein)
- POLA2 (DNA polymerase alpha 2, accessory subunit)
- PAPOLG (poly(A) polymerase gamma)
- BRPF3 (bromodomain and PHD finger containing 3)
- MSH6 (mutS homolog 6)
- ZNF585A (zinc finger protein 585A)

Weak evidence from HITS-CLIP, PMID 27418678 (1):
CNKSR2

Weak evidence from PAR-CLIP, HITS-CLIP, PMID 21572407 (1):
VAC14

Weak evidence from PAR-CLIP, PMID 20371350 (16):
RPS16, RNF11, GID4, COX6A1P2, MDM2, CSTF2, EIF4A2, WNK1, TTC33, DLX2, TES, COX6A1, NOLC1, HMGB2, ZNF181, PUS3

Weak evidence from PAR-CLIP, PMID 21572407 (20):
AASDHPPT ACP1 AGO3 ATP5MJ DSG2 HBP1 LURAP1L MGAT4C RAC1 REL RORA SIPA1L2 SLC16A14 SLC35A5 SLC6A8 SYF2 TOR1AIP2 VEZF1 ZNF136 ZNF264

Weak evidence from PAR-CLIP, PMID 22012620 (11):
- ABCC4 (ATP binding cassette subfamily C member 4 (PEL blood group))
- ALG10B (ALG10 alpha-1,2-glucosyltransferase B)
- ATXN7L1 (ataxin 7 like 1)
- BRI3BP (BRI3 binding protein)
- C2CD5 (C2 calcium dependent domain containing 5)
- DSTYK (dual serine/threonine and tyrosine protein kinase)
- LDLR (low density lipoprotein receptor)
- OCIAD1 (OCIA domain containing 1)
- PPP1R10 (protein phosphatase 1 regulatory subunit 10)
- RHOBTB3 (Rho related BTB domain containing 3)
- SNTB2 (syntrophin beta 2)

Weak evidence from PAR-CLIP, PMID 22100165 (4):
SLC36A4, PRKCB, ZBTB4, HAT1

Weak evidence from PAR-CLIP, PMID 22291592 (2):
- BTG1 (BTG anti-proliferation factor 1)
- ACVR2B (activin A receptor type 2B)

Weak evidence from PAR-CLIP, PMID 23446348 (11):
WEE1, CREB1, E2F8, ADH1B, PHF8, FZD5, ASB11, LCOR, UBXN2B, ZNF652, KPNA6

Weak evidence from PAR-CLIP, PMID 23592263 (10):
ARAP2, CREBRF, INSIG1, IRF2BP2, MID1, MSMO1, PPIL4, SEC24A, SHOC2, SP100

Weak evidence from PAR-CLIP, PMID 24398324 (1):
CREBZF

Weak evidence from PAR-CLIP, PMID 26701625 (4):
SGMS1, EN1, IFNLR1, DCUN1D3

Weak evidence from PAR-CLIP, PMID 27292025 (4):
PRR5-ARHGAP8, LUZP1, SMAD2, RAP2C
